One subsystem of iECUMN_1333, a genome-scale metabolic model of Escherichia coli UMN026: 2 reactions and 1 gene.

1. Iron transporter
   Iron [extracellular space] <-> Iron [periplasm]
   Genes: irp or irp
   MetaNetX MNXR99589

2. Iron transporter
   Iron [periplasm] <-> Iron [cytosol]
   Genes: irp or irp
   MetaNetX MNXR99589

Subsystem: iron metabolism